alternaramide
Mus musculus, Comparative Toxicogenomics Database, MeSH C545596

Interactions in context:
- alternaramide inhibits the reaction [Lipopolysaccharides results in increased expression of IL12B mRNA] (PMID 26620692)
- alternaramide inhibits the reaction [Lipopolysaccharides results in increased expression of IL1B mRNA] (PMID 26620692)
- alternaramide inhibits the reaction [Lipopolysaccharides results in increased expression of IL1B protein] (PMID 26620692)
- alternaramide inhibits the reaction [Lipopolysaccharides results in increased expression of IL6 mRNA] (PMID 26620692)
- alternaramide inhibits the reaction [Lipopolysaccharides results in increased expression of IL6 protein] (PMID 26620692)
- alternaramide inhibits the reaction [Lipopolysaccharides results in increased expression of MYD88 mRNA] (PMID 26620692)
- alternaramide inhibits the reaction [Lipopolysaccharides results in increased expression of MYD88 protein] (PMID 26620692)
- alternaramide inhibits the reaction [Lipopolysaccharides results in increased phosphorylation of and results in increased degradation of NFKBIA protein] (PMID 26620692)
- alternaramide inhibits the reaction [Lipopolysaccharides results in increased expression of NOS2 protein] (PMID 26620692)
- alternaramide inhibits the reaction [Lipopolysaccharides results in increased expression of PTGS2 protein] (PMID 26620692)
- alternaramide inhibits the reaction [Lipopolysaccharides results in increased expression of TLR4 mRNA] (PMID 26620692)
- alternaramide inhibits the reaction [Lipopolysaccharides results in increased expression of TLR4 protein] (PMID 26620692)

Effects on cell and tissue processes:
- alternaramide inhibits the reaction [Lipopolysaccharides results in increased nitric oxide biosynthetic process], in Macrophages, Cell Line (PMID 26620692)
- alternaramide inhibits the reaction [Lipopolysaccharides results in increased nitric oxide biosynthetic process], in Brain, Cell Line, Transformed (PMID 26620692)
- alternaramide inhibits the reaction [Poly I-C results in increased nitric oxide biosynthetic process], in Macrophages, Cell Line (PMID 26620692)
- alternaramide inhibits the reaction [Poly I-C results in increased nitric oxide biosynthetic process], in Brain, Cell Line, Transformed (PMID 26620692)
- alternaramide inhibits the reaction [Lipopolysaccharides results in increased prostaglandin secretion], in Macrophages, Cell Line (PMID 26620692)
- alternaramide inhibits the reaction [Lipopolysaccharides results in increased prostaglandin secretion], in Brain, Cell Line, Transformed (PMID 26620692)
